MNXR151555: 3-Hydroxy-3-(4-methylpent-3-en-1-yl)-glutaryl-CoA-lyase

Reaction: 7-methyl-3-oxooctanoyl-CoA (MNXM10424) + acetate (MNXM26) = 3-hydroxy-3-(4-methylpent-3-en-1-yl)glutaryl-CoA (MNXM2078) + H2O (WATER)
Not balanced or not checked.
Compounds:
- 7-methyl-3-oxooctanoyl-CoA (MNXM10424; chebi:15506), C30H50N7O18P3S, charge 0, SMILES CC(C)CCCC(=O)CC(=O)SCCNC(=O)CCNC(=O)[C@H](O)C(C)(C)COP(=O)(O)OP(=O)(O)OC[C@H]1O[C@@H](N2C=NC3=C2N=CN=C3N)[C@H](O)[C@@H]1OP(=O)(O)O
- acetate (MNXM26; chebi:30089), C2H3O2, charge -1, SMILES CC(=O)[O-]
- 3-hydroxy-3-(4-methylpent-3-en-1-yl)glutaryl-CoA (MNXM2078; chebi:57341), C32H47N7O20P3S, charge -5, SMILES CC(C)=CCCC(O)(CC(=O)[O-])CC(=O)SCCNC(=O)CCNC(=O)[C@H](O)C(C)(C)COP(=O)([O-])OP(=O)([O-])OC[C@H]1O[C@@H](N2C=NC3=C2N=CN=C3N)[C@H](O)[C@@H]1OP(=O)([O-])[O-]
- H2O (WATER; mnx:WATER), H2O, charge 0, SMILES [H]O[H]
EC numbers: 4.1.3.26 (3-hydroxy-3-isohexenylglutaryl-CoA lyase)

The same reaction in each source database:
- ModelSEED rxn02987 (3-Hydroxy-3-(4-methylpent-3-en-1-yl)-glutaryl-CoA-lyase): H2O + 3-Hydroxy-3-(4-methylpent-3-en-1-yl)glutaryl-CoA = Acetate + 7-Methyl-3-oxooctanoyl-CoA
